Lipopolysaccharide biosynthesis in Ruthia magnifica subsp. Calyptogena magnifica

Class: Bacterial outer membrane biogenesis

Member: 3-deoxy-manno-octulosonate cytidylyltransferase, gene kdsB (Rmag_0841), UniProt A1AXA1, EC 2.7.7.38
  3-deoxy-alpha-D-manno-oct-2-ulosonate + CTP = CMP-3-deoxy-beta-D-manno-octulosonate + diphosphate [RHEA:23448]
  Location: Cytoplasm
  Function: Activates KDO (a required 8-carbon sugar) for incorporation into bacterial lipopolysaccharide in Gram-negative bacteria.
  Evidence for the pathway: by sequence model
